Text mining of the figure suggests these Homo sapiens genes: FOXO3, SIRT3, SOD2, TFAM, EIF4E

Caption: A complex crosstalk exists between the energy-sensing pathways in mammals. The complexes of the mTOR pathway, TORC1 and TORC2 are activated by signals of high nutrient availability. TORC1 is stimulated by the presence of amino acids, growth factors including insulin, ATP, and glycolysis metabolites. TORC2 is also activated by growth factor signaling including insulin and EGF and further activates TORC1 through Akt. Together, TORC1 and TORC2 stimulate cell growth and proliferation through the inhibition of cell maintenance pathways such as autophagy, and the stimulation of global protein synthesis. Conversely, AMPK inhibits TORC1 and is activated by a low energy status in the cell. AMPK also contributes activate the sirtuins, including SIRT1 and SIRT3, and is in turn further activated by SIRT1. SIRT1 leads to the activation of PGC-1α. PGC-1α activation induces the transcription of many important genes involved in mitochondrial biogenesis and regulation, including Nrf-1, and Nrf-2, which induce expression of TFAM, and also further transcriptionally activates itself and SIRT3. Meanwhile, SIRT3 activates FoxO3, which induces the expression of key ROS antioxidants such as SOD2 and catalase as well as key genes involved in autophagy. SIRT1 further activates autophagic machinery by deacetylation of key atophagic components. Activation of autophagy can consequently activate mitophagy, leading to selective clearance of damaged or unfit mitochondria. In the mitochondria, SIRT3 also deacetylates many proteins including complexes of the electron transport chain, MPTP component cyclohpilin D, and SOD2, resulting in greater respiratory efficiency, apoptotic resistance, and ROS protection. Arrows indicate activation. T bars indicate suppression.
Paper: Dietary restriction, mitochondrial function and aging: from yeast to humans. Andrea Ruetenik, et al. Biochim Biophys Acta. ;1847(11):1434-1447. PMC4575837, Figure 2
Pathway figure: Dietary restriction, mitochondrial function and aging: from yeast to humans
